One subsystem of iECNA114_1301, a genome-scale metabolic model of Escherichia coli NA114: 9 reactions and 8 genes.
The model file names no subsystems; reactions are grouped by the subsystem or pathway that their identifiers have in BiGG, VMH, KEGG or MetaCyc, so a group may be only a fragment of its pathway.

- Aminoacetone + H2O + O2 → Hydrogen peroxide + Methylglyoxal + Ammonium in the cytosol. Aminoacetone:oxygen oxidoreductase(deaminating)(flavin-containing) (EC 1.4.3.4, 1.4.3.21, 1.4.3.6), no gene assigned.
- H+ + Methylglyoxal + Nicotinamide adenine dinucleotide phosphate - reduced → Acetol cytosol + Nicotinamide adenine dinucleotide phosphate in the cytosol. Aldose reductase (methylglyoxal) (EC 1.1.1.-), encoded by ECNA114_3093 or dkqB [ECNA114_0192] or yeaE [ECNA114_1827] or yghZ [ECNA114_3084].
- H2O + Methylglyoxal → H+ + D-Lactate in the cytosol. Glyoxalase III (EC 4.2.1.130), no gene assigned.
- H+ + Methylglyoxal + Nicotinamide adenine dinucleotide - reduced → D-Lactaldehyde + Nicotinamide adenine dinucleotide in the cytosol. D-Lactaldehyde:NAD+ 1-oxidoreductase (EC 1.1.1.79, 1.1.1.78), encoded by gldA [ECNA114_4086].
- H+ + D-Lactaldehyde + Nicotinamide adenine dinucleotide - reduced ⇌ (R)-Propane-1,2-diol + Nicotinamide adenine dinucleotide in the cytosol. Lacaldehyde reductase (R-propane-1,2-diol forming) (EC 1.1.1.77), no gene assigned.
- H+ + Methylglyoxal + Nicotinamide adenine dinucleotide phosphate - reduced → L-Lactaldehyde + Nicotinamide adenine dinucleotide phosphate in the cytosol. L-Lactaldehyde:NADP+ 1-oxidoreductase (EC 1.1.1.283, 1.2.1.49), no gene assigned.
- Reduced glutathione + Methylglyoxal → (R)-S-Lactoylglutathione in the cytosol. Lactoylglutathione lyase (EC 4.4.1.5), encoded by ECNA114_1699.
- H2O + (R)-S-Lactoylglutathione → Reduced glutathione + H+ + D-Lactate in the cytosol. Hydroxyacylglutathione hydrolase (EC 3.1.2.6), encoded by qloB [ECNA114_0197].
- Dihydroxyacetone phosphate → Methylglyoxal + Phosphate in the cytosol. Methylglyoxal synthase (EC 4.2.3.3), encoded by mqsA [ECNA114_1042].

Subsystem: Methylglyoxal Metabolism